Pathway figure: Pathophysiology of H2S in Renal Glomerular Diseases
Paper: The Pathophysiology of H2S in Renal Glomerular Diseases. Karl-Friedrich Beck, et al. Biomolecules. 2022 Feb;12(2):207. PMC8961591, F1
Text mining of the figure suggests these Homo sapiens genes: CBS, CAT, DAO

Caption: Enzymatic and non-enzymatic synthesis of H2S. The enzymatic synthesis of H2S by CSE, CBS, 3-MST and DAO as well as the non-enzymatic pathway catalysed by Fe3+ and PLP are presented. Please note that H2S is also formed by CBS and CSE through other steps of the transulfuration pathway []: This is a modification of Fig. 1C from Beck and Pfeilschifter []. CAT, cysteine aminotransferase; DAO, D-amino acid oxidase; 3-MP, 3-mercaptopyruvate; 3-MST, 3-mercaptopyruvate sulfurtransferase; CBS, cystathionine-β-synthase; CSE, cystathionine-γ-lyase; and PLP, pyridoxal phosphate.
